Regulon: HrcA regulon
Species: Bartonella quintana str. Toulouse
Database: RegPrecise 3
Biological process: Heat shock response
Effector: Heat shock
Regulator family: HrcA
Regulator locus tag: BQ00490
Regulog: HrcA - Rhizobiales
Regulator type: Transcription factor
Regulation mode: repressor
Size: 2 genes in 1 operons
Method: comparative genomics reconstruction; positions are relative to the first gene's start codon

Regulated operons:
Operon groS-groL
  Site: TTAGCACTCTCCAACTATGAGTGCTAA at -76 (score 6.9)
  groS (BQ10760): Heat shock protein 60 family co-chaperone GroES
  groL (BQ10750): Heat shock protein 60 family chaperone GroEL
